Pathway: chorismate biosynthesis
Organism: Streptococcus pyogenes serotype M12 (strain MGAS9429)

Class: Metabolic intermediate biosynthesis

Sub-pathway: chorismate from D-erythrose 4-phosphate and phosphoenolpyruvate
Step 3 of 7: 3-dehydroquinate dehydratase, gene aroD (MGAS9429_Spy0679), UniProt Q1JME5, EC 4.2.1.10
  3-dehydroquinate = 3-dehydroshikimate + H2O [RHEA:21096]
  Evidence for the pathway: by sequence model
Step 4 of 7: Shikimate dehydrogenase (NADP(+)), gene aroE (MGAS9429_Spy1297), UniProt Q1JKT5, EC 1.1.1.25
  shikimate + NADP(+) = 3-dehydroshikimate + NADPH + H(+) [RHEA:17737]
  Evidence for the pathway: by sequence model
Step 5 of 7: Shikimate kinase, gene aroK (MGAS9429_Spy1144), UniProt Q1JL88, EC 2.7.1.71
  shikimate + ATP = 3-phosphoshikimate + ADP + H(+) [RHEA:13121]
  Cofactors: Mg(2+)
  Location: Cytoplasm
  Function: Catalyzes the specific phosphorylation of the 3-hydroxyl group of shikimic acid using ATP as a cosubstrate.
  Evidence for the pathway: by sequence model
Step 6 of 7: 3-phosphoshikimate 1-carboxyvinyltransferase, gene aroA (MGAS9429_Spy1145), UniProt Q1JL87, EC 2.5.1.19
  3-phosphoshikimate + phosphoenolpyruvate => 5-O-(1-carboxyvinyl)-3-phosphoshikimate + phosphate [RHEA:21256]
  Location: Cytoplasm
  Function: Catalyzes the transfer of the enolpyruvyl moiety of phosphoenolpyruvate (PEP) to the 5-hydroxyl of shikimate-3-phosphate (S3P) to produce enolpyruvyl shikimate-3-phosphate and inorganic phosphate.
  Evidence for the pathway: by sequence model
Step 7 of 7: Chorismate synthase, gene aroC (MGAS9429_Spy0680), UniProt Q1JME4, EC 4.2.3.5
  5-O-(1-carboxyvinyl)-3-phosphoshikimate = chorismate + phosphate [RHEA:21020]
  Cofactors: FMNH2
  Function: Catalyzes the anti-1,4-elimination of the C-3 phosphate and the C-6 proR hydrogen from 5-enolpyruvylshikimate-3-phosphate (EPSP) to yield chorismate, which is the branch point compound that serves as the starting substrate for the three terminal pathways of aromatic amino acid biosynthesis. This reaction introduces a second double bond into the aromatic ring system.
  Evidence for the pathway: by sequence model
